ibpAB
Escherichia coli K-12 MG1655, RegulonDB 14.5

Location: 3866469-3867422, reverse strand
Promoter sequences: the transcription start is the capital letter

Genes in order:
1. ibpA (b3687): small heat shock protein IbpA
2. ibpB (b3686): small heat shock protein IbpB

Transcription units:
- ibpB, from promoter ibpBp (sigma54), start -84 from ibpB, sequence gcgaaaaaaccgcgccgtatcgaaatcaactaattccctaaggccgcctggcgcggcctgAcatctccatgctcgccgtca; activated by IHF; repressed by small heat shock protein IbpA. Strong evidence, PMID 11374870, 32385082.
- ibpA, ibpB, from promoter ibpAp (sigma32), start -96 from ibpA, sequence tgcaaaaaaaagtccgctgataaggcttgaaaagttcatttccagacccatttttacatcGtagccgatgaggacgcgcct; repressed by small heat shock protein IbpA. Strong evidence, PMID 10713416, 11374870, 8244018, 1356969, 31540875, 20864473, 35456749.
